Pathway figure: Peroxisome Proliferator-Activated Receptor Gamma and Atherosclerosis: Post-translational Modification and Selective Modulators
Paper: The Role of Peroxisome Proliferator-Activated Receptor Gamma and Atherosclerosis: Post-translational Modification and Selective Modulators. Liqin Yin, et al. Front Physiol. 2022;13:826811. PMC8924581, F2
Possible Homo sapiens genes, matched automatically to the figure's text: CDK7, CDK9, CD36, CDK5, SRA1, ABCG1, ABCA1, SIRT1, PRDM16, SUMO1, ARG1

Caption: Post-translational modification of PPARγ regulates atherosclerosis. (A) Both phosphorylation of PPARγ at S112 by CDK7/9 or MAPK and phosphorylation of PPARγ at S273 accelerates foam cell formation and atherosclerosis through different signaling pathway, some PPARγ agonist (WSF-7, SR1664) can block cdk5 mediated Ser273 phosphorylation. (B) Acetylation of PPARγ at K268/K293 increases atherosclerosis through upregulating ABCA1, ABCG1, and NcoR but inhibiting PRDM16,while deacetylation of PPARγ at K268 and K293 alleviates atherosclerosis, while PPARγ agonist rosiglitazone (Rosi) could deacetylate PPARγ at K268/K293. (C) Sumoylation of PPARγ at K107 promotes VSMCs proliferation and migration, but sumoylation of PPARγ at K395, such as by Rosi, has anti-inflammation effect.
